Pathway figure: The unique biochemical aspects of MET-mediated bypass signaling driven by cell surface RTK aggregates leading to de-coupling of EGFR oncogenic function from its tyrosine kinase activity (alternate signaling)
Paper: MET/HGF pathway activation as a paradigm of resistance to targeted therapies. Brian Ko, et al. Ann Transl Med. 2017 Jan;5(1):4. PMC5253284, Figure 2
Candidate Homo sapiens genes, from OCR of the figure and alias matching: HGF, EGFR, STAT3, PTEN, MTOR

Caption: Schematic illustration of the unique biochemical aspects of MET-mediated bypass signaling driven by cell surface RTK aggregates leading to de-coupling of EGFR oncogenic function from its tyrosine kinase activity (alternate signaling).
